Complex: Kcnk18-YWHAH complex
Organism: Mammalia
Source: CORUM 5.0

Subunits:
1. Kcnk18
2. YWHAH